EC 4.1.2.59: dihydroneopterin phosphate aldolase

Reaction catalysed:
- 7,8-dihydroneopterin 3'-phosphate = glycolaldehyde phosphate + 6-hydroxymethyl-7,8-dihydropterin
Other names: H2NMP aldolase
Comments:
- The enzyme participates in methanopterin biosynthesis the archaeon Pyrococcus furiosus.
- The enzyme is specific for 7,8-dihydroneopterin 3'-phosphate. cf. EC 4.1.2.25 and EC 4.1.2.60.
Class: Lyases (EC 4.-.-.-) > Carbon-carbon lyases (EC 4.1.-.-) > Aldehyde-lyases (EC 4.1.2.-)
Rhea reactions: 7,8-dihydroneopterin 3'-phosphate = glycolaldehyde phosphate + 6-hydroxymethyl-7,8-dihydropterin (RHEA:51016)
Cofactors recorded on its proteins: Zn(2+) (1)

Swiss-Prot proteins (1 in 1 organisms):
- Pyrococcus furiosus (strain ATCC 43587 / DSM 3638 / JCM 8422 / Vc1): PF1278 (E7FHF1)
